Cadmium Chloride
Acanthopagrus schlegelii, Comparative Toxicogenomics Database, MeSH D019256

Cadmium Chloride results in increased expression of mRNA:
- HSP70 (PMID 16780970)
